Disease: Bohring-Opitz syndrome
KEGG disease H02047
Category: Congenital malformation

Bohring-Opitz syndrome (BOPS) is characterized by trigonocephaly and associated anomalies, such as unusual facies, psychomotor retardation, redundant skin, joint and limb abnormalities, and visceral anomalies. BOPS is considered the more severe form of the C syndrome, therefore known as C-like syndrome. Recently, It has been reported that de novo nonsense mutations in ASXL1 cause BOPS.

Genes
- ASXL1 (ASXL transcriptional regulator 1)

Networks
- Epigenetic regulation by Polycomb complexes (nt06523)

Classification
- Human diseases in ICD-11 classification > 20 Developmental anomalies > Multiple developmental anomalies or syndromes > LD24  Syndromes with skeletal anomalies as a major feature
- Pathway-based classification of diseases > Cellular process > nt06523  Epigenetic regulation by Polycomb complexes

Cross-references
- ICD-11: LD24.GY
- MeSH: C537419
- OMIM: 605039

References
- Bohring A et al. New cases of Bohring-Opitz syndrome, update, and critical review of the literature. Am J Med Genet A 140:1257-63 (2006) doi:10.1002/ajmg.a.31265
- Hoischen A et al. De novo nonsense mutations in ASXL1 cause Bohring-Opitz syndrome. Nat Genet 43:729-31 (2011) doi:10.1038/ng.868
